ATM acts as a binary switch to control the contribution of p53 signaling to the DNA damage response
The combined status of ATM and p53 link tumor development with therapeutic response. Hai Jiang, et al. Genes Dev. 2009 Aug 15;23(16):1895-1909. PMC2725944, F7

ATM acts as a binary switch to control the contribution of p53 signaling to the DNA damage response. The DNA damage response can be subdivided into three major functional components—cell cycle arrest, DNA repair, and apoptosis. (A) In p53-proficient cancer cells, ATM signaling contributes largely to apoptosis (highlighted in orange). (B) Loss of p53 in tumor cells dramatically reduces apoptosis and redirects ATM signaling to mediate a robust cell cycle (highlighted in orange). In addition, ATM contributes to HR-mediated DSB repair. The net result of this rewired ATM signaling is increased cellular survival in response to DNA damage. (C) Loss of ATM dramatically attenuates apoptotic signaling through p53 and instead promotes a p53-mediated cell cycle arrest (highlighted in orange). ATM-deficient cancer cells expressing functional p53 rely on the DNA-PKcs-mediated NHEJ pathway to repair chemotherapy-induced DSBs (highlighted in orange). Pharmacological abrogation of DNA-PKcs signaling selectively sensitizes ATM-deficient p53-expressing cancer cells to the cytotoxic effects of DNA-damaging chemotherapy. (D) The combined loss of ATM and p53, albeit rare in human tumors, prevents the execution of functional cell cycle checkpoints and promotes death of chemotherapy-treated cancer cells due to mitotic catastrophe. In addition, therapeutic targeting of ATM in p53-deficient cancer cells results in a dramatically increased chemosensitivity of p53-deficient cancer cells.

Automatic matches of the figure's words to Homo sapiens gene names (unchecked): PRKDC, ATM, CHEK2, TP53, TP63, TP73, BBC3, PMAIP1
